Curated chemical-gene interactions, Comparative Toxicogenomics Database
Organism: Rattus norvegicus

The compound results in increased expression of mRNA:
- Nphs1 (PMID 11012881)

The compound results in increased activity of protein:
- Sod2 (PMID 10912462)

Interactions in context:
- the compound inhibits the reaction [APP protein modified form results in decreased expression of BCL2 mRNA] (PMID 26111763)
- the compound inhibits the reaction [APP protein modified form results in increased expression of BAX mRNA] (PMID 26111763)
- the compound inhibits the reaction [APP protein modified form results in increased expression of CYCS mRNA] (PMID 26111763)
- the compound inhibits the reaction [[Dietary Fats co-treated with Cholesterol, Dietary] results in increased expression of APP protein alternative form] (PMID 28734741)
- the compound inhibits the reaction [Doxorubicin results in increased expression of BAX protein] (PMID 11291592)
- the compound promotes the reaction [Dietary Fats results in decreased expression of GATA4 protein modified form] (PMID 30240538)
- NFE2L2 protein affects the reaction [the compound inhibits the reaction [Lipopolysaccharides results in increased expression of GFAP protein]] (PMID 28881715)
- the compound inhibits the reaction [Lipopolysaccharides results in increased expression of GFAP protein] (PMID 28881715)
- the compound inhibits the reaction [[Dietary Fats co-treated with Cholesterol, Dietary] results in decreased expression of GPX1 mRNA] (PMID 28734741)
- the compound inhibits the reaction [Doxorubicin results in decreased expression of GPX1 protein] (PMID 7805190)
- NFE2L2 protein affects the reaction [the compound promotes the reaction [Lipopolysaccharides results in increased expression of HMOX1 protein]] (PMID 28881715)
- the compound promotes the reaction [Lipopolysaccharides results in increased expression of HMOX1 protein] (PMID 28881715)
- NFE2L2 protein affects the reaction [the compound inhibits the reaction [Lipopolysaccharides results in increased expression of IL1B protein]] (PMID 28881715)
- the compound inhibits the reaction [Lipopolysaccharides results in increased expression of IL1B protein] (PMID 28881715)
- NFE2L2 protein affects the reaction [the compound inhibits the reaction [Lipopolysaccharides results in increased expression of IL6 protein]] (PMID 28881715)
- the compound inhibits the reaction [Lipopolysaccharides results in increased expression of IL6 protein] (PMID 28881715)
- NFE2L2 protein affects the reaction [the compound inhibits the reaction [Lipopolysaccharides results in increased expression of TNF protein]] (PMID 28881715)
- NFE2L2 protein affects the reaction [the compound promotes the reaction [Lipopolysaccharides results in increased expression of NFE2L2 protein]] (PMID 28881715)
- NFE2L2 protein affects the reaction [the compound promotes the reaction [Lipopolysaccharides results in increased expression of NQO1 protein]] (PMID 28881715)
- the compound promotes the reaction [Lipopolysaccharides results in increased expression of NFE2L2 protein] (PMID 28881715)
- the compound promotes the reaction [Lipopolysaccharides results in increased expression of NQO1 protein] (PMID 28881715)
- [the compound co-treated with Doxorubicin] results in increased activity of SOD2 protein (PMID 10912462)
- the compound inhibits the reaction [Doxorubicin results in decreased expression of SOD2 mRNA] (PMID 10912462)
- the compound inhibits the reaction [Doxorubicin results in decreased expression of SOD2 protein] (PMID 10912462)
- the compound inhibits the reaction [[Dietary Fats co-treated with Cholesterol, Dietary] results in decreased expression of SOD3 mRNA] (PMID 28734741)
- the compound inhibits the reaction [Lipopolysaccharides results in increased expression of TNF protein] (PMID 28881715)

Effects on cell and tissue processes:
- the compound inhibits the reaction [[Dietary Fats co-treated with Cholesterol, Dietary] results in increased cholesterol biosynthetic process], in Serum (PMID 28734741)
- the compound inhibits the reaction [[Dietary Fats co-treated with Cholesterol, Dietary] results in increased lipid catabolic process], in Cerebral Cortex (PMID 28734741)
- the compound inhibits the reaction [APP protein modified form results in increased lipid oxidation], in Hippocampus, Neurons, Cells, Cultured (PMID 26111763)
- the compound inhibits the reaction [[APP protein modified form results in increased lipid oxidation] which results in increased abundance of Malondialdehyde], in Hippocampus, Neurons, Cells, Cultured (PMID 26111763)
- the compound results in decreased membrane lipid catabolic process, in Microsomes, Liver (PMID 1697820)
- the compound inhibits the reaction [Dietary Fats affects multicellular organism aging], in Myocytes, Cardiac (PMID 30240538)
- the compound inhibits the reaction [[Dietary Fats affects multicellular organism aging] which results in increased expression of GATA4 protein modified form], in Myocytes, Cardiac (PMID 30240538)
- the compound inhibits the reaction [[Dietary Fats affects multicellular organism aging] which results in increased expression of GSN protein], in Myocytes, Cardiac (PMID 30240538)
- the compound inhibits the reaction [[Dietary Fats affects multicellular organism aging] which results in increased expression of TGFB1 protein], in Myocytes, Cardiac (PMID 30240538)
- the compound inhibits the reaction [[Dietary Fats affects multicellular organism aging] which results in increased positive regulation of p38MAPK cascade], in Myocytes, Cardiac (PMID 30240538)
- the compound results in increased positive regulation of cardiac muscle contraction, in Heart Ventricles (PMID 30240538)
- the compound inhibits the reaction [APP protein modified form results in decreased positive regulation of glutathione peroxidase activity], in Hippocampus, Neurons, Cells, Cultured (PMID 26111763)
- the compound inhibits the reaction [Dietary Fats results in increased positive regulation of p38MAPK cascade], in Heart (PMID 30240538)
- the compound inhibits the reaction [APP protein modified form results in increased positive regulation of reactive oxygen species biosynthetic process], in Hippocampus, Neurons, Cells, Cultured (PMID 26111763)
- the compound inhibits the reaction [APP protein modified form results in decreased positive regulation of superoxide dismutase activity], in Hippocampus, Neurons, Cells, Cultured (PMID 26111763)

Compound: Probucol (MeSH D011341)
